Organism: Actinobacillus pleuropneumoniae serotype 3 (strain JL03)

Sub-pathway: AMP from IMP
Step 1 of 2: Adenylosuccinate synthetase, gene purA (APJL_1091), UniProt B0BQ12, EC 6.3.4.4
  IMP + L-aspartate + GTP = N(6)-(1,2-dicarboxyethyl)-AMP + GDP + phosphate + 2 H(+) [RHEA:15753]
  Cofactors: Mg(2+)
  Location: Cytoplasm
  Function: Plays an important role in the de novo pathway of purine nucleotide biosynthesis. Catalyzes the first committed step in the biosynthesis of AMP from IMP.
  Evidence for the pathway: by sequence model

Pathway: AMP biosynthesis via de novo pathway (purine metabolism) in Actinobacillus pleuropneumoniae serotype 3 (strain JL03).
